Reaction: Na+ + H+ <-> Na+ + H+ (SABIO-RK)

Arabidopsis thaliana: enzyme, NHX1 (Q68KI4). Source: Vacuolar Na+/H+ antiporter cation selectivity is regulated by calmodulin from within the vacuole in a Ca2+- and pH-dependent manner (PMID 16249341).
  H+ + Na+ => H+ + Na+
Arabidopsis thaliana: enzyme, NHX1 (Q68KI4), CML18 (Q9M8U1). Source: Vacuolar Na+/H+ antiporter cation selectivity is regulated by calmodulin from within the vacuole in a Ca2+- and pH-dependent manner (PMID 16249341).
  H+ + Na+ => H+ + Na+
Bacillus cereus: enzyme, gerN (Q9KI10). Source: GerN, an endospore germination protein of Bacillus cereus, is an Na(+)/H(+)-K(+) antiporter (PMID 11566988).
  H+ + Na+ => Na+ + H+
  H+ + Na+ => H+ + Na+
  Na+ + H+ => H+ + Na+
Escherichia coli: enzyme, nhaA (P13738). Source: Functional expression in Escherichia coli of low-affinity and high-affinity Na(+)(Li(+))/H(+) antiporters of Synechocystis (PMID 11157951).
  Na+ + H+ => H+ + Na+; recombinant; Vmax 0.7 katal/(s g, Km(Na+) 0.0002 M, concentration(unknown compound) 0.01 mg/ml, concentration(Na+) 0 to 0.005 M
Halobacillus andaensis: enzyme, A0A1W5X0D5. Source: A UPF0118 family protein with uncharacterized function from the moderate halophile Halobacillus andaensis represents a novel class of Na+(Li+)/H+ antiporter (PMID 28374790).
  Na+ + H+ => H+ + Na+; rate law Michaelis-Menten; recombinant; concentration(Na+) 0 to 0.015 M, Km(Na+) 0.00113 ± 9e-05 M, concentration(unknown compound) 0.04 mg/ml
Saccharomyces cerevisiae: enzyme, VNX1 (P42839). Source: Identification and characterization of Vnx1p, a novel type of vacuolar monovalent cation/H+ antiporter of Saccharomyces cerevisiae (PMID 17588950).
  Na+ + H+ => H+ + Na+; rate law Michaelis-Menten; pH 7.5; Km(H+) 0.0224 ± 0.0025 M, concentration(Na+) 0.05 M
Synechocystis sp.: enzyme, nhaS1 (P73863). Source: Functional expression in Escherichia coli of low-affinity and high-affinity Na(+)(Li(+))/H(+) antiporters of Synechocystis (PMID 11157951).
  H+ + Na+ => Na+ + H+; recombinant; concentration(unknown compound) 0.01 mg/ml, Km(Na+) 0.0077 M, Vmax 2 katal/(s g
Synechocystis sp.: enzyme, nhaS3 (Q55190). Source: Functional expression in Escherichia coli of low-affinity and high-affinity Na(+)(Li(+))/H(+) antiporters of Synechocystis (PMID 11157951).
  H+ + Na+ => H+ + Na+; recombinant; Km(Na+) 0.0007 M, Vmax 0.3667 katal/(s g, concentration(Na+) 0 to 0.005 M, concentration(unknown compound) 0.01 mg/ml